# Guillain-Barre syndrome
KEGG disease H01436
Category: Nervous system disease

Guillain-Barre syndrome (GBS) is an acute polyneuropathy characterized by progressive motor weakness of limbs with areflexia. This disease is usually triggered by an infection, which provokes immune-mediated nerve dysfunction. GBS can be subdivided into the classic acute demyelinating type, acute motor axonal neuropathy (AMAN), and acute motor and sensory axonal neuropathy (AMSAN). Classic acute demyelinating type is designated acute inflammatory demyelinating polyneuropathy (AIDP), representing the great majority of cases in Europe and North America. A mutation in the PMP22 gene was identified in a family with AIDP. AMAN is the most prevalent form in China. The incidence of AMSAN is very low. The axonal forms of GBS are caused by certain autoimmune mechanisms, due to a molecular mimicry between antecedent bacterial infection (particularly Campylobacter jejuni) and human peripheral nerve gangliosides.

Genes
- PMP22 (peripheral myelin protein 22)

Classification
- Human diseases in ICD-11 classification > 08 Diseases of the nervous system > Disorders of nerve root, plexus or peripheral nerves > Polyneuropathy > 8C01  Inflammatory polyneuropathy

Cross-references
- ICD-11: 8C01.0
- MeSH: D020275
- OMIM: 139393

References
- Korn-Lubetzki I et al. Family with inflammatory demyelinating polyneuropathy and the HNPP 17p12 deletion. Am J Med Genet 113:275-8 (2002) doi:10.1002/ajmg.10725
- van Doorn PA. Treatment of Guillain-Barre syndrome and CIDP. J Peripher Nerv Syst 10:113-27 (2005) doi:10.1111/j.1085-9489.2005.0010203.x
- Kumar M et al. Guillain-barre syndrome: a clinical study of twenty children. J Clin Diagn Res 9:SC09-12 (2015) doi:10.7860/JCDR/2015/8344.5491
- Hughes RA and Cornblath DR. Guillain-Barre syndrome. Lancet 366:1653-66 (2005) doi:10.1016/S0140-6736(05)67665-9
- Yuki N. Guillain-Barre syndrome and anti-ganglioside antibodies: a clinician-scientist's journey. Proc Jpn Acad Ser B Phys Biol Sci 88:299-326 (2012) doi:10.2183/pjab.88.299
